MNXR199008: reaction in the MetaNetX namespace

Reaction: UMP (MNXM1104823) + G13195 (MNXM1566046) = di-trans,poly-cis-Undecaprenyl phosphate (MNXM1372531) + UDP-AATGal (MNXM1566045)
Not balanced or not checked.
Compounds:
- UMP (MNXM1104823; chebi:57865), C9H11N2O9P, charge -2, SMILES O=C1C=CN([C@@H]2O[C@H](COP(=O)([O-])[O-])[C@@H](O)[C@H]2O)C(=O)N1
- G13195 (MNXM1566046; keggG:G13195)
- di-trans,poly-cis-Undecaprenyl phosphate (MNXM1372531; keggC:C17556), C55H91O4P, charge 0, SMILES CC(C)=CCC/C(C)=C/CC/C(C)=C/CC/C(C)=C\CC/C(C)=C\CC/C(C)=C\CC/C(C)=C\CC/C(C)=C\CC/C(C)=C\CC/C(C)=C\CC/C(C)=C\COP(=O)(O)O
- UDP-AATGal (MNXM1566045; keggG:G13194)

The same reaction in each source database:
- KEGG R12816: UDP-AATGal + di-trans,poly-cis-Undecaprenyl phosphate <=> G13195 + UMP
